Pathway figure: The regulatory network of EZH2
Paper: High miR-26a and low CDC2 levels associate with decreased EZH2 expression and with favorable outcome on tamoxifen in metastatic breast cancer. M. P. H. M. Jansen, et al. Breast Cancer Res Treat. 2012 Jun;133(3):937-947. PMC3387494, F3
Text mining of the figure suggests these Homo sapiens genes: CCNE1, CDK2, EZH2, SET

Caption: The regulatory network of EZH2. A model for the modulation of the expression and activity of EZH2 based on our results and available data in the literature. Binding of miR-101 and miR-26a to the 3′-UTR blocks transcription of EZH2 [, ]. Our data linked expression levels of miR-26a and EZH2 by the GTA of pathways to the cyclins and cell cycle regulation pathway with two significant genes [CCNE1 and CDC2 (CDK1)]. CDC2 (CDK1) and CDK2 activate EZH2 through the phosphorylation of its Thr350 residue [–]. Our study shows that, in breast cancer, miR-26a and CDC2 might be involved in the regulation EZH2 expression and activity, respectively, and as a result associate with response to tamoxifen
